Source: MetaCyc pathway diagram

Processes:
1. trp + O2 + (6R)-L-erythro-5,6,7,8-tetrahydrobiopterin => 5-hydroxy-L-tryptophan + (6R)-4a-hydroxy-tetrahydrobiopterin
   catalysed by: tryptophan 5-hydroxylase 1 (needs or is activated by Fe2+, (6R)-tetrahydrobiopterin) (inhibited by p-chlorophenylalanine, trp); tryptophan hydroxylase 2
2. 5-hydroxy-L-tryptophan + H+ => CO2 + serotonin
   catalysed by: AADC; L-DOPA decarboxylase
3. serotonin + acetyl-CoA => coenzyme A + H+ + N-acetyl-serotonin
   catalysed by: AA-NAT; aralkylamine N-acetyltransferase
4. N-acetyl-serotonin + SAM => H+ + SAH + melatonin
   catalysed by: acetylserotonin O-methyltransferase; ASMT

The pathway described above is: serotonin and melatonin biosynthesis

Identifier: PWY-6030
